Synthesis, function, and regulation of sterol and nonsterol isoprenoids
Synthesis, function, and regulation of sterol and nonsterol isoprenoids. Rebecca Faulkner, et al. Front Mol Biosci. 2022;9:1006822. PMC9579336, F2

Metabolic roles and regulation of sterols and nonsterol isoprenoids in the cell. The Scap-SREBP complex is translocated to the Golgi where nuclear transcription factor SREBP-2 is released to increase transcription of HMGCR, LDLR, and other cholesterol biosynthetic enzymes. HMGCR expression is increased and catalyzes the conversion of HMG CoA to mevalonate increasing flux through the mevalonate pathway. The nonsterol metabolites (orange/yellow) serve as precursors for a variety of nonsterol isoprenoids that are vital for a number of cell processes. DMAPP is utilized for tRNA isopentenylation. FPP is converted to dolichol used in protein glycosylation in the ER, heme A, and ubiquinone for the mitochondria. FPP and GGPP are used for prenylation of proteins targeting them to membranes. GGPP is utilized with menadione for the formation of MK-4 by UBIAD1 in the Golgi. UBIAD1 cycles between the ER and the Golgi monitoring GGPP levels. As GGPP levels increase it binds UBIAD1 and is retained in the Golgi. FPP is also converted to squalene and is the first metabolite committed to the sterol synthesis branch of the pathway (red circles represent sterols). As cholesterol levels increase in ER membranes this inhibits Scap escorting SREBP to the Golgi for activation and oxysterols trigger Insig binding to HMGCR resulting in ERAD. Abbreviations: Scap, SREBP cleavage activating protein; SREBP, sterol regulatory element binding proteins; LDLR, low density lipoprotein receptor; HMGCR, 3-hydroxy-3-methylglutaryl (HMG) Coenzyme A reductase; IPP, isopentenyl diphosphate/pyrophosphate; FPP, farnesyl diphosphate/pyrophosphate; ER, endoplasmic reticulum; GGPP, geranylgeranyl diphosphate/pyrophosphate; MK-4, menaquinone-4; UBIAD1, UbiA prenyltransferase domain-containing protein-1.

Automatic matches of the figure's words to Homo sapiens gene names (unchecked): TH, HMGCR, KLHL27, RHEB, LDLR, UBIAD1, SCAP
